Organism: Clostridium tetani E88
Source: RegPrecise 3
Regulator type: Transcription factor
Regulation mode: repressor
Size: 2 genes in 2 operons
Method: comparative genomics reconstruction; positions are relative to the first gene's start codon

Regulated operons:
Operon niaX
  Site: TACTAGTGTATATACATTAGTA at -29 (score 6.8)
  niaX (CTC01003): Substrate-specific component NiaX of predicted niacin ECF transporter
Operon pncA
  Site: TTAAAATGTATATACAGATGTA at -56 (score 6.1)
  pncA (CTC00699): Nicotinamidase (EC 3.5.1.19)

Regulon: NiaR regulon
Biological process: NAD biosynthesis
Effector: Niacin
Regulator family: NiaR
Regulator locus tag: CTC00087
Regulog: NiaR - Clostridia-1
